Possible Homo sapiens genes, matched automatically to the figure's text: PRDM1, NOTCH2, NOTCH1, NOTCH4, UNK, NOTCH3

Caption: The gene regulatory network linkages that coordinate Delta-Notch signaling with the wnt8-blimp1 expanding-torus subcircuit. (A) Fate map and summary network subcircuit showing all linkages. Expression of delta is dominantly repressed by HesC and activated by the factor Runx, whereas hesC is activated broadly, amplified by receiving a cis-regulatory Delta-Notch signal input and repressed by Blimp1. For clarity the Wnt signaling pathway is simplified to show only the end result, nuclearized β-catenin interacting with the transcription factor Tcf (nb-Tcf); NICD, Notch intracellular domain; chevron, intercellular input. Fate map at left shows the future skeletal mesoderm (SM), purple; NSM, green; and endoderm, brown. (B–D) Depiction of linkages that are active in given stages and domains (i.e., views from the nuclei, VFNs). Note that NSM cells migrate toward vegetal pole as a consequence of skeletogenic cell ingression, and thus cells marked green in (B) and (C) are of the same lineage. Components shown in gray are inactive, and in color are active. (B) VFN for eighth cleavage NSM precursors. The blimp1/wnt8 subcircuit is active, whereas delta is not transcribed due to the presence of the dominant-acting HesC repressor. (C) VFN for NSM at early mesenchyme blastula. Expression of delta expression begins as hesC transcription ceases due to repression by Blimp1. Also due to Blimp1 repression, the blimp1/wnt8 subcircuit has been extinguished. The onset of delta expression in the NSMs is thereby synchronized with the disappearance of wnt8 from those same cells in the center of the moving torus. (D) VFN for endoderm at early mesenchyme blastula. The blimp1/wnt8 subcircuit is now active as a result of previous Wnt8 diffusion from the NSM (). Delta-Notch signaling occurs in response to the NSM Delta ligand, further enhanced by transcription of the Notch receptor, which in this domain is not subject to Blimp1 repression; however, delta expression is reciprocally forbidden by Notch-driven HesC expression.
Paper: Gene regulatory network subcircuit controlling a dynamic spatial pattern of signaling in the sea urchin embryo. Joel Smith, et al. Proc Natl Acad Sci U S A. 2008 Dec 23;105(51):20089-20094. PMC2629318, Fig. 5
Pathway figure: The gene regulatory network linkages that coordinate Delta-Notch signaling with the wnt8-blimp1 expanding-torus subcircuit
